npnta (ZFIN:ZDB-GENE-090312-201)
Organism: Danio rerio
Type: Gene Ontology causal activity model

Annotated activities:
- npnta acts causally upstream of or within heart trabecula formation [mutant phenotype: PMID 21937601]
- npnta acts causally upstream of or within atrioventricular valve development [genetic interaction: PMID 21937601]